Pathway: GMP biosynthesis
Organism: Gloeothece citriformis (strain PCC 7424) (Cyanothece sp. (strain PCC 7424))

Class: Purine metabolism

Sub-pathway: GMP from XMP (L-Gln route)
Step 1 of 1: GMP synthase [glutamine-hydrolyzing], gene guaA (PCC7424_2880), UniProt B7K8T7, EC 6.3.5.2
  XMP + L-glutamine + ATP + H2O = GMP + L-glutamate + AMP + diphosphate + 2 H(+) [RHEA:11680]
  Evidence for the pathway: by sequence model
